# 1-hydroxy-2-methyl-2-(E)-butenyl 4-diphosphate reductase (4-hydroxy-3-methylbut-2-enyl diphosphate reductase, ispH, UniProt B7V0A0)

Organism: Pseudomonas aeruginosa LESB58
EC: 1.17.7.4
Copies in the complex: 2

## Function
Converts 1-hydroxy-2-methyl-2-(E)-butenyl 4-diphosphate into isopentenyl diphosphate (IPP) and dimethylallyl diphosphate (DMAPP).

## Reactions catalysed
1-hydroxy-2-methyl-2-(E)-butenyl 4-diphosphate + Hydrogen Ion + NADPH => Water + NADPH + Isopentenyl pyrophosphate
1-hydroxy-2-methyl-2-(E)-butenyl 4-diphosphate + Hydrogen Ion + NADPH => NADP + Water + Dimethylallylpyrophosphate